NEDD8: innate immunity interactions
Curated in InnateDB. Organism: Homo sapiens.

NEDD8 physically associates with AMBRA1 (physical association). anti tag coimmunoprecipitation, epithelial cell, embryonic kidney cell line, PMID 21145461
NEDD8 physically associates with COPS2 (physical association). anti tag coimmunoprecipitation, epithelial cell, embryonic kidney cell line, PMID 21145461
NEDD8 physically associates with COPS3 (physical association). anti tag coimmunoprecipitation, epithelial cell, embryonic kidney cell line, PMID 21145461
NEDD8 physically associates with COPS4 (physical association). anti tag coimmunoprecipitation, epithelial cell, embryonic kidney cell line, PMID 21145461
NEDD8 physically associates with COPS5 (physical association). anti tag coimmunoprecipitation, epithelial cell, embryonic kidney cell line, PMID 21145461
NEDD8 physically associates with COPS6 (physical association). anti tag coimmunoprecipitation, epithelial cell, embryonic kidney cell line, PMID 21145461
NEDD8 physically associates with COPS7A (physical association). anti tag coimmunoprecipitation, epithelial cell, embryonic kidney cell line, PMID 21145461
NEDD8 physically associates with COPS7B (physical association). anti tag coimmunoprecipitation, epithelial cell, embryonic kidney cell line, PMID 21145461
NEDD8 physically associates with COPS8 (physical association). anti tag coimmunoprecipitation, epithelial cell, embryonic kidney cell line, PMID 21145461
NEDD8 physically associates with CUL1 (physical association). anti tag coimmunoprecipitation, epithelial cell, embryonic kidney cell line, PMID 21145461
NEDD8 physically associates with CUL2 (physical association). anti tag coimmunoprecipitation, epithelial cell, embryonic kidney cell line, PMID 21145461
NEDD8 physically associates with CUL3 (physical association). anti tag coimmunoprecipitation, epithelial cell, embryonic kidney cell line, PMID 21145461
NEDD8 physically associates with CUL4A (physical association). anti tag coimmunoprecipitation, epithelial cell, embryonic kidney cell line, PMID 21145461
NEDD8 physically associates with CUL4B (physical association). anti tag coimmunoprecipitation, epithelial cell, embryonic kidney cell line, PMID 21145461
NEDD8 physically associates with CUL5 (physical association). anti tag coimmunoprecipitation, epithelial cell, embryonic kidney cell line, PMID 21145461
NEDD8 physically associates with DCAF11 (WDR23) (physical association). anti tag coimmunoprecipitation, epithelial cell, embryonic kidney cell line, PMID 21145461
NEDD8 physically associates with DCAF4 (WDR21A) (physical association). anti tag coimmunoprecipitation, epithelial cell, embryonic kidney cell line, PMID 21145461
NEDD8 physically associates with DDB1 (physical association). anti tag coimmunoprecipitation, epithelial cell, embryonic kidney cell line, PMID 21145461
NEDD8 physically associates with FBXL18 (physical association). anti tag coimmunoprecipitation, epithelial cell, embryonic kidney cell line, PMID 21145461
NEDD8 physically associates with FBXO3 (physical association). anti tag coimmunoprecipitation, epithelial cell, embryonic kidney cell line, PMID 21145461
NEDD8 physically associates with FBXO42 (physical association). anti tag coimmunoprecipitation, epithelial cell, embryonic kidney cell line, PMID 21145461
NEDD8 physically associates with FBXW11 (physical association). anti tag coimmunoprecipitation, epithelial cell, embryonic kidney cell line, PMID 21145461
NEDD8 physically associates with FEM1B (physical association). anti tag coimmunoprecipitation, epithelial cell, embryonic kidney cell line, PMID 21145461
NEDD8 physically associates with GPS1 (COPS1) (physical association). anti tag coimmunoprecipitation, epithelial cell, embryonic kidney cell line, PMID 21145461
NEDD8 physically associates with KBTBD6 (physical association). anti tag coimmunoprecipitation, epithelial cell, embryonic kidney cell line, PMID 21145461
NEDD8 physically associates with KLHDC10 (physical association). anti tag coimmunoprecipitation, epithelial cell, embryonic kidney cell line, PMID 21145461
NEDD8 physically associates with KLHL18 (physical association). anti tag coimmunoprecipitation, epithelial cell, embryonic kidney cell line, PMID 21145461
NEDD8 physically associates with NAE1 (physical association). anti tag coimmunoprecipitation, epithelial cell, embryonic kidney cell line, PMID 21145461
NEDD8 physically associates with SKP1 (physical association). anti tag coimmunoprecipitation, epithelial cell, embryonic kidney cell line, PMID 21145461
NEDD8 physically associates with SKP2 (physical association). anti tag coimmunoprecipitation, epithelial cell, embryonic kidney cell line, PMID 21145461
NEDD8 physically associates with TCEB1 (physical association). anti tag coimmunoprecipitation, epithelial cell, embryonic kidney cell line, PMID 21145461
NEDD8 physically associates with TCEB2 (physical association). anti tag coimmunoprecipitation, epithelial cell, embryonic kidney cell line, PMID 21145461
NEDD8 physically associates with UBA3 (physical association). anti tag coimmunoprecipitation, epithelial cell, embryonic kidney cell line, PMID 21145461
NEDD8 physically associates with VPRBP (physical association). anti tag coimmunoprecipitation, epithelial cell, embryonic kidney cell line, PMID 21145461
NEDD8 physically associates with ZYG11B (physical association). anti tag coimmunoprecipitation, epithelial cell, embryonic kidney cell line, PMID 21145461